Reaction class: C5a-C8y:*-*:C2b+N1a+O5a-C8x+N5x+O1a; C6a-C8y:O6a+*-*+C8y:C2b+O6a-C8x+O1a; N1a-N5x:*-C8y:C5a-C8y
KEGG reaction class RC02959 (atom-type changes at the reaction centre, the different atoms and the matched atoms)

Substrate-product pairs:
- Maleamate / 2,3,6-Trihydroxypyridine

Reactions:
- 2,3,6-Trihydroxypyridine + Oxygen + H+ <=> Maleamate + 2 H+ + CO2 (R07949)

Pathways:
- Nicotinate and nicotinamide metabolism (rn00760)
- Microbial metabolism in diverse environments (rn01120)
